MNXR171616: reaction in the MetaNetX namespace

Reaction: (E)-caffeoyl-CoA (MNXM1369521) + myricetin 3-O-[beta-D-glucosyl-(1->2)-alpha-L-rhamnoside] (MNXM747712) = CoA (MNXM727276) + myricetin 3-O-[(6-O-(E)-caffeoyl-beta-D-glucosyl)-(1->2)-alpha-L-rhamnoside] (MNXM747711)
Mass and charge balanced.
Compounds:
- (E)-caffeoyl-CoA (MNXM1369521; chebi:87136), C30H38N7O19P3S, charge -4, SMILES CC(C)(COP(=O)([O-])OP(=O)([O-])OC[C@H]1O[C@@H](N2C=NC3=C2N=CN=C3N)[C@H](O)[C@@H]1OP(=O)([O-])[O-])[C@@H](O)C(=O)NCCC(=O)NCCSC(=O)/C=C/C1=CC=C(O)C(O)=C1
- myricetin 3-O-[beta-D-glucosyl-(1->2)-alpha-L-rhamnoside] (MNXM747712; chebi:144429), C27H29O17, charge -1, SMILES C[C@@H]1O[C@@H](OC2=C(C3=CC(O)=C(O)C(O)=C3)OC3=C(C2=O)C(O)=CC([O-])=C3)[C@H](O[C@@H]2O[C@H](CO)[C@@H](O)[C@H](O)[C@H]2O)[C@H](O)[C@H]1O
- CoA (MNXM727276; chebi:57287), C21H32N7O16P3S, charge -4, SMILES CC(C)(COP(=O)([O-])OP(=O)([O-])OC[C@H]1O[C@@H](N2C=NC3=C2N=CN=C3N)[C@H](O)[C@@H]1OP(=O)([O-])[O-])[C@@H](O)C(=O)NCCC(=O)NCCS
- myricetin 3-O-[(6-O-(E)-caffeoyl-beta-D-glucosyl)-(1->2)-alpha-L-rhamnoside] (MNXM747711; chebi:144428), C36H35O20, charge -1, SMILES C[C@@H]1O[C@@H](OC2=C(C3=CC(O)=C(O)C(O)=C3)OC3=C(C2=O)C(O)=CC([O-])=C3)[C@H](O[C@@H]2O[C@H](COC(=O)/C=C/C3=CC=C(O)C(O)=C3)[C@@H](O)[C@H](O)[C@H]2O)[C@H](O)[C@H]1O

The same reaction in each source database:
- Rhea 61152: myricetin 3-O-[beta-D-glucosyl-(1->2)-alpha-L-rhamnoside] + (E)-caffeoyl-CoA = myricetin 3-O-[(6-O-(E)-caffeoyl-beta-D-glucosyl)-(1->2)-alpha-L-rhamnoside] + CoA
